EC 3.2.1.26: beta-fructofuranosidase (BRENDA) (part 18 of 22)
Reaction: raffinose + H2O = beta-D-fructofuranose + 6-O alpha-D-galactopyranosyl-alpha-D-glucopyranose

pH stability:
- pH stability profile; Bambusa oldhamii [Hsieh 2006]
- the deglycosylated enzyme is more sensitive at pH 4-7; Aureobasidium sp. [Hayashi 1992]
- 1.5-8 (2°C, stable); Athelia rolfsii [Sato 1976]
- 2.6-5.5 (stable); Rhodotorula glutinis [Rubio 2002]
- 2.8-8 (soluble enzyme is stable over the overall pH interval, the enzyme entrapped into calcium alginate beads loses 34% of its original activity as the pH varies from 3.0 to 4.6, but at pH-values above 4.6 the residual activity remains unchanged. At pH 8.0 the entrapped invertase is stable for at least 30 h); Saccharomyces cerevisiae [Arruda 1999]
- 3 (0°C, 30 min, stable, invertase I); Avena sativa [Pressey 1980]
- 3-10 (the enzyme remains stable for 1 h); Aspergillus terreus [Giraldo 2014]
- 3-10.5 (stable); Rhodotorula mucilaginosa [Barbosa 2018]
- 3-4 (stable); Mangifera indica [Li 2017b]
- 3-6 (stable); Cyberlindnera jadinii [Iizuka 1974, Chavez 1997]
- 3-7 (30°C, 2 h, extracellular enzyme, stable); Saccharomyces cerevisiae [Goldstein 1975]
- 3-7 (stable); Saccharomyces cerevisiae [Barbosa 2018]
- 3-7.5 (stable, extracellular enzyme); Saccharomyces cerevisiae [Gascon 1968b]
- 3.5 (low stability at or below, invertase II); Avena sativa [Pressey 1980]
- 3.5-7; Pisum sativum [Kim 2011]
- 4 6 30°C, 15 h, stable; Cyberlindnera jadinii [Iizuka 1979]
- 4-7 (30°C, 90 min, heterologous enzyme, stable); Saccharomyces cerevisiae [Zarate 1996]
- 4-7 (activity significantly declines below pH 4.0 or over pH 7.0); Aspergillus japonicus [Wang 2006]
- 4-8; Aspergillus ochraceus [Ghosh 2001]
- 4-8 (purified enzyme, 40°C, 90% remaining activity after 5 h, rapid loss of activity below pH 4.0 and above pH 8.0); Aspergillus niger [Nguyen 2005]
- 4.5-10 (stable); Aspergillus niger [Hirayama 1989]
- 4.5-7 (45°C, stable); Limosilactobacillus reuteri [Cuezzo de Gines 2000]
- 5 (1 h, purified enzyme, 40°C, stable); Portulaca oleracea [Abdou 2004]
- 5 (an increase in pH beyond optimum causes a rapid inactivation of the enzyme with 100% loss in activity observed at pH 5.0); Fusarium solani [Bhatti 2006]
- 5-6 (stable); Limosilactobacillus reuteri [Cuezzo de Gines 2000]
- 5-8 (the enzyme retains 100% activity at pH 5.0 for 120 min. The activity is reduced to more than 70% after 360 min at pH 5.0-8.0); uncultured bacterium [Du 2013]
- 5-8.6; Bifidobacterium adolescentis [Omori 2010]
- 5.5-6.5 (high stability at pH 5.5-6.5. The pH increase to 6.5 and 7.5 influence severely the enzyme stability, remaining about 5% invertase activity after 1 day at pH 7.5 and 7 days at pH 6.5. Thus, a sharply loss of invertase activity is observed for pH 7.5); Zygosaccharomyces bailii [Arez 2014]
- 5.5-9.5 (purified enzyme, over 90% of activity after 20 h at 4°C); Arthrobacter globiformis [Win 2004]
- 6 (30 min, 10% loss of activity); Rhodotorula glutinis [Rubio 2002]
- 6-10 (stable at pH 6-10 at 30°C for 1 h); Aureobasidium pullulans [Yoshikawa 2007]
- 6-9 (stable, intracellular enzyme); Saccharomyces cerevisiae [Gascon 1968b]
- 6.5-7 (30°C, 18 h, optimal stability); Raphanus sativus [Faye 1981]
- 6.5-9 (30°C, 2 h, intracellular enzyme, stable. In presence of bovine serum albumin stable down to pH 4.9); Saccharomyces cerevisiae [Goldstein 1975]
- 7-8 (alkaline and neutral invertase, stable in presence of protease inhibitors); Daucus carota [Lee 1996]
- 7-8.5 (stable); Aspergillus japonicus [Duan 1993]
- 8 (30 min, 93% loss of activity); Rhodotorula glutinis [Rubio 2002]
- 8 (not stable above); Mangifera indica [Li 2017b]
- 9 (94% activity loss of native enzyme); Cyberlindnera jadinii [Gangadhara 2008]
- 9 (no protecting effect of glycerol); Cyberlindnera jadinii [Gangadhara 2008]
- 9 (sorbitol retains 48% activity at 40% concentration); Cyberlindnera jadinii [Gangadhara 2008]
- 9 (xylitol retains 68% activity at 40% concentration); Cyberlindnera jadinii [Gangadhara 2008]

Thermal stability:
- enzyme in cells immobilized in gelatin hydrogels are analyzed concerning kinetics, thermostability, and reusability, overview; Saccharomyces cerevisiae [Sungur 2006]
- stabilization of enzyme against thermal denaturation by intermolecular and intramolecular crosslinking of the surface nucleophilic functional groups with diisocyanate homobifunctional reagents of various lengths. Crosslinking with 1,4-diisocyanatobutane is most effective in enhancing thermostability. Stability is improved dramatically by crosslinking 0.5 mg/ml of protein with 30 micromol/ml of the reagent. Molecular engineering by crosslinking reduces the first-order thermal denaturation constant at 60°C from 1.567 per min for the native enzyme to 0.437 per min for the stabilized enzyme. The best crosslinking treatment increases the activation energy for denaturation from 391 kJ per mol for the native protein to 466 kJ per mol for the stabilized enzyme; Saccharomyces cerevisiae [Tananchai 2010]
- the deglycosylated enzyme is more sensitive than the glycosylated enzyme at 40-50°C; Aureobasidium sp. [Hayashi 1992]
- the thermal stability of the enzyme that is covalently bound via glutaraldehyde to a macroporous polystyrene anion-exchanger, silica and porous glass is higher than that of the soluble enzyme. Immobilization of invertase to the polystyrene anion-exchanger by benzoquinone and trichlorotriazine provides enzyme derivatives with lower thermal stability; Saccharomyces cerevisiae [Mansfeld 1986]
- 10-50 °C (recombinant truncated cytosolic protein); Lacticaseibacillus paracasei [Martel 2010]
- 100 °C (20 min, about 35% loss of activity of S-form, about 15% loss of activity of the f-form); Cyberlindnera jadinii [Belcarz 2002b]
- 20 °C (180 min, more than 90% of initial activity of enzyme expressed in Hansenula polymorpha and Pichia pastoris remains); Saccharomyces cerevisiae [Acosta 2000]
- 20 °C (30 min, recombinant enzyme is stable deglycosylated enzyme loses 40% of the initial activity); Ipomoea batatas [Huang 2003]
- 20 °C (rapid loss of activity above); Daucus carota [Lee 1996]
- 20 °C (temperatures above 20°C result in a rapid loss of enzyme activity); Uromyces viciae-fabae [Voegele 2006]
- 22 °C (after 6 h of incubation the percentage of activity is 85%); Wickerhamomyces anomalus [Yuivar 2017]
- 25-40 °C (chimeric fusion enzyme INVA-CBD: free enzyme retains 90-100% activity at 25°C, while immobilized one drops to about 42% after 3 h, at 40°C free chimeric fusion enzyme INVA-CBD retains 20% activity after 20 min, while immobilized enzyme's activity ceases); Zymomonas mobilis [Vallejo-Becerra 2008]
- 25-50 °C (at 50°C or higher, no activity can be detected, whereas at lower temperatures, the SucB specific activity remains relatively high, with 50% activity remaining at 25°C); Aspergillus niger [Goosen 2007]
- 25-60 °C (free enzyme: 50% activity after 20 min at 30°C and 10 min at 40°C); Zymomonas mobilis [Chaouachi 2008]
- 25-60 °C (immobilized enzyme: 50% activity after 3600 min at 4°C, after 150 min at 25°C, after 100 min at 30°C, after 70 min at 40°C); Zymomonas mobilis [Chaouachi 2008]
- 30 °C (30 min, recombinant enzyme loses 20% of the initial activity, deglycosylated enzyme loses 60% of initial activity); Ipomoea batatas [Huang 2003]
- 30 °C (40 min, enzyme is slightly inactivated); Mangifera indica [Li 2017b]
- 30 °C (at pH 5 or higher, stable for at least 30 min, invertase II); Avena sativa [Pressey 1980]
- 30 °C (half-life: 65 h); Saccharomyces cerevisiae [Chand Bhalla 2017]
- 30 °C (pH 3-7, 2 h, extracellular enzyme, stable); Saccharomyces cerevisiae [Goldstein 1975]
- 30-50 °C (INVA: 100% activity retained after 7 h in free and immobilized INVA at 30°C, about 50% retained at 40°C in both enzyme forms, after 1 h at 50°C INVA activity ceases quickly retaining less than 20% activity while the immobilized INVA retains 70% activity after 10 min, 50 mM acetate buffer, pH 5.5); Zymomonas mobilis [Vallejo-Becerra 2008]
- 30-55 °C; Aspergillus ochraceus [Ghosh 2001]
- 30-60 °C (high stability at 30°C (after 13 days 40% remaining activity). At 60°C, a residual invertase activity of about 14% is observed, and above 65°C, all invertase activities are inactivated due enzyme denaturation within 30 min. For 45°C, an invertase activity loss of about 45 and 70% is observed within 3 and 6 h, respectively, with the total enzyme denaturation occurring within around 24 h); Zygosaccharomyces bailii [Arez 2014]
- 35 °C (t1/2 of invertase INVA expressed in Pichia pastoris under the control of the strong AOX1 promoter is 900 min, invertase INVB expressed in Pichia pastoris under the control of the strong AOX1 promoter is 80 min); Zymomonas mobilis [Perez de los Santos 2016]
- 35-45 °C (after deglycosylation of the enzymes, denoted D-INVAAOX1and D-INVBAOX1, they exhibit a 1.3- to 5-fold lower thermal stability than the glycosylated forms at temperatures of 35-45°C); Zymomonas mobilis [Perez de los Santos 2016]
- 37 °C (2 h, stable); Aspergillus japonicus [Duan 1993]
- 37 °C (after 6 h of incubation the percentage of activity is 71%); Wickerhamomyces anomalus [Yuivar 2017]
- 4-55 °C (1 h, the enzyme retains at least 80% of its activity); Wickerhamomyces anomalus [Yuivar 2017]
- 40 °C (1 h, purified enzyme, pH 5.0, stable); Portulaca oleracea [Abdou 2004]
- 40 °C (15 min, purified enzyme, over 90% remaining activity); Arthrobacter globiformis [Win 2004]
- 40 °C (30 min, recombinant enzyme loses 50% of the initial activity, deglycosylated enzyme loses 90% of initial activity); Ipomoea batatas [Huang 2003]
- 40 °C (40 min, 20% loss of activity); Mangifera indica [Li 2017b]
- 40 °C (above, enzyme entraped into calcium alginate beads is more stable than the soluble one); Saccharomyces cerevisiae [Arruda 1999]
- 40 °C (half-life: 44 h, invertase 2); Aspergillus terreus [de Almeida 2018a, de Almeida 2018b]
- 40 °C (half-life: 8 h); Saccharomyces cerevisiae [Chand Bhalla 2017]
- 40 °C (stable); Cicer arietinum [Asthir 1997]
- 40-50 °C (mutant enzyme K185R shows higher stability than wild-type enzyme at 40°C-50°C); Saccharomyces cerevisiae [Sun 2016]
- 40-85 °C (minor activity loss after 40 days at 40-50°C, 50% retained after 1 d at 60°C, inactivation after 10 min at 85°C, pre-incubation for 10-120 min at 60-85°C: 50% activity loss from 66-71°C, 50 mM sodium phosphate buffer, pH 5.5, remaining activity measured at 42°C); Phaffia rhodozyma [Linde 2009]
- 45 °C (free enzyme, rapid loss of activity above); Saccharomyces cerevisiae [Raj 2011]
- 45 °C (pH 4.5-7.0, stable below); Limosilactobacillus reuteri [Cuezzo de Gines 2000]
- 45 °C (stable at 45°C for 1 h); Aureobasidium pullulans [Yoshikawa 2007]
- 45 °C (stable below); Saccharomyces cerevisiae [Zarate 1996]
- 45 °C (t1/2 of invertase INVA expressed in Pichia pastoris under the control of the strong AOX1 promoter is 480 min, invertase INVB expressed in Pichia pastoris under the control of the strong AOX1 promoter is 50 min); Zymomonas mobilis [Perez de los Santos 2016]
- 46 °C (30 min, 50% loss of activity); Zymomonas mobilis [Ait-Abdelkader 2000]
- 47 °C (after 6 h of incubation the percentage of activity is 52%); Wickerhamomyces anomalus [Yuivar 2017]
- 47 °C (pH 4.5, 5 min, 50% loss of activity); Avena sativa [Pressey 1980]
- 50 °C (10 min, both isozymes IT I and IT II retain over 70% activity); Phyllostachys edulis [Liu 2006]
- 50 °C (15 min, native enzyme retains 98% of activity, deglycosylated enzyme retains 7% of its original activity); Aureobasidium sp. [Hayashi 1992]
- 50 °C (20 min, 60% loss of invertase 1 activity, 8% loss of invertase 2 activity); Lilium auratum [Singh 1984]
- 50 °C (30 min, 50% loss of activity); Neurospora sitophila [Dixon 1974]
- 50 °C (30 min, recombinant enzyme loses 80% of the initial activity, deglycosylated enzyme loses 95% of initial activity); Ipomoea batatas [Huang 2003]
- 50 °C (4 min, soluble enzyme retains 60% of its activity, cell-wall bound enzyme retains only 20% of its activity); Triticum aestivum [Krishnan 1985]
- 50 °C (5 min, 70% loss of activity); Mangifera indica [Li 2017b]
- 50 °C (free enzyme, stable up to); Saccharomyces cerevisiae [Sanjay 2005]
- 50 °C (half-life: 40 min); Saccharomyces cerevisiae [Chand Bhalla 2017]
- 50 °C (heterologous enzyme is stable below); Saccharomyces cerevisiae [Zarate 1996]
- 50 °C (irreversibly denatured above); Saccharum officinarum [Batta 1991]
- 50 °C (pH 5.0, 30 min, above 81% of initial activity); Aspergillus niger [Hirayama 1989]
- 50 °C (recombinant His-tagged isozyme betafruct2, complete loss of activity); Bambusa oldhamii [Hsieh 2006]
- 50 °C (recombinant His-tagged isozyme betafruct3, complete loss of activity); Bambusa oldhamii [Hsieh 2006]
- 50 °C (stable); Kluyveromyces marxianus, Trametes sanguinea, Saccharum officinarum [Workman 1983, Quiroga 1995, Batta 1991]
- 50 °C (stable below); Cyberlindnera jadinii [Iizuka 1974]
- 50 °C (stable up to); Bifidobacterium adolescentis, Saccharomyces cerevisiae [Omori 2010, Barbosa 2018]
- 53 °C (half-life 112 min); Saccharum officinarum [Hussain 2009]
- 53.8 °C (Tm-value, thermal denaturations transition of Bmsuc1 is a cooperative process); Bombyx mori [Guo 2018]
- 55 °C (10 min, complete loss of activity of isoenzyme P-1, 20% loss of activity of isoenzyme P-2); Fusarium oxysporum [Nishizawa 1980]
- 55 °C (5 min, complete inactivation); Solanum lycopersicum, Raphanus sativus [Nakagawa 1971, Faye 1981]
- 55 °C (50% loss of beta-fructofuranosidase activity after 30 min, 50% loss of invertase activity after 75 min); Bifidobacterium longum subsp. infantis [Warchol 2002]
- 55 °C (half-life 240 min); Saccharum officinarum [Hussain 2009]
- 55 °C (half-life: 14.9 h, invertase 2); Aspergillus terreus [de Almeida 2018a, de Almeida 2018b]
- 55 °C (quite stable in reversed micelles for long duration); Saccharomyces cerevisiae [Madamwar 1988]
- 55 °C (slight inactivation); Kluyveromyces marxianus [Workman 1983]
- 55 °C (stable below); Aureobasidium pullulans [De Aguiar Oliveira 1995]
- 55-70 °C (the enzyme remains stable for 1 h at 55°C when diluted in water. The extracellular invertase is fully stable at lower temperatures, but half-lives of 40 and 5 min are estimated at 60 and 70°C, respectively); Aspergillus terreus [Giraldo 2014]
- 56 °C (15 min stable at pH 4.9, very unstable above pH 6, extracellular enzyme. Intracellular enzyme is unstable above pH 6, stable at pH 4.9 for 10 min); Saccharomyces cerevisiae [Goldstein 1975]
- 56 °C (pH 5.4, 20 min, stable up to); Aspergillus japonicus [Duan 1993]
- 60 °C (10 min, 80% residual activity for isoform EINV1, 60% for isoform EINV2, 25% for isoform EINV3, 45% for isoform EINV4); Saccharomyces cerevisiae [Andjelkovic 2010]
- 60 °C (10 min, enzyme expressed in Hansenula polymorpha shows optimal stability towards thermal inactivation at pH 5.5. Enzyme expressed in Pichia pastoris shows optimal stability towards thermal inactivation at pH 6); Saccharomyces cerevisiae [Acosta 2000]
- 60 °C (10 min, invertase II retains 25% of its activity. Invertase III retains 40% of its activity, invertase I completely loses activity); Lilium longiflorum [Miller 1994]
- 60 °C (10 min, not very stable even in presence of sulfhydryl compounds); Clostridium perfringens [Ishimoto 1997]
- 60 °C (14 days, 59% loss of activity); Thermotoga maritima [Liebl 1998]
- 60 °C (30 min, recombinant enzyme loses 85% of the initial activity, deglycosylated enzyme completely loses activity); Ipomoea batatas [Huang 2003]
- 60 °C (5 min, 91% loss of activity); Neurospora sitophila [Dixon 1974]
- 60 °C (free enzyme, stable up to); Saccharomyces cerevisiae [Sanjay 2005]
- 60 °C (half-life is 30 min); Rhodotorula glutinis [Rubio 2002]
- 60 °C (half-life is 60 min at 60°C); Aspergillus ochraceus [Guimaraes 2007]
- 60 °C (half-life: 2 h, invertase 2); Aspergillus terreus [de Almeida 2018a, de Almeida 2018b]
- 60 °C (half-life: 30 min); Saccharomyces cerevisiae [Chand Bhalla 2017]
- 60 °C (not stable above); Mangifera indica [Li 2017b]
- 60 °C (purified enzyme, pH 5.5, over 90% remaining activity after 5 h, rapid inactivation above); Aspergillus niger [Nguyen 2005]
- 60 °C (stable for 1 h, both extracellular and cell extract enzyme); Paecilomyces variotii [Giraldo 2012]
- 60 °C (substitution of D2O for H2O results in a half-life which is four times greater); Saccharomyces cerevisiae [Combes 1984]
- 60 °C (without substrate, stable for a maximum of 20 h); Cladosporium cladosporioides [Ferreira 1991]
- 60-70 °C (recombinant enzyme shows drastic loss of activity from 60°C to 70°C); Elsholtzia haichowensis [Liu 2015]
- 60-80 °C (the activity slowly decreases at 60°C, drops significantly at 70°C, and is almost wholly lost at 80°C); Aspergillus japonicus [Wang 2006]
- 61 °C (melting point, isoform EINV4); Saccharomyces cerevisiae [Andjelkovic 2012]
- 61.8 °C (melting point, isoform EINV3); Saccharomyces cerevisiae [Andjelkovic 2012]
- 62.5 °C (melting point, isoform EINV2); Saccharomyces cerevisiae [Andjelkovic 2012]
- 63 °C (half-life 10 min); Saccharum officinarum [Hussain 2009]
- 64 °C (melting point, isoform EINV1); Saccharomyces cerevisiae [Andjelkovic 2012]
- 65 °C (10 min, stable below); Athelia rolfsii [Sato 1976]
- 65 °C (5 min, complete inactivation of the CM-cellulose adsorbed enzyme); Solanum lycopersicum [Nakagawa 1975]
- 65 °C (immobilized enzyme, stable up to); Saccharomyces cerevisiae [Raj 2011]
- 70 °C (10 min, about 10% loss of activity); Athelia rolfsii [Sato 1976]
- 70 °C (14 days, 76% loss of activity); Thermotoga maritima [Liebl 1998]
- 70 °C (20 min, pH 9.0, thermal denaturation starts without solvent or with 20% sorbitol); Cyberlindnera jadinii [Gangadhara 2008]
- 70 °C (5 min, enzyme embedded within a polyacrylamide gel loses 85% loss of activity); Solanum lycopersicum [Nakagawa 1975]
- 70 °C (half-life 10 min, both extracellular and cell extract enzyme); Paecilomyces variotii [Giraldo 2012]
- 72 °C (20 min, pH 9.0, thermal denaturation starts with 30% sorbitol); Cyberlindnera jadinii [Gangadhara 2008]
- 73 °C (20 min, pH 9.0, thermal denaturation starts with 20% xylitol or 40% sorbitol); Cyberlindnera jadinii [Gangadhara 2008]
- 75 °C (20 min, pH 4.5, thermal denaturation starts without solvent); Cyberlindnera jadinii [Gangadhara 2008]
- 75 °C (20 min, pH 9.0, thermal denaturation starts with 30% xylitol); Cyberlindnera jadinii [Gangadhara 2008]
- 75 °C (stable up to); Rhodotorula mucilaginosa [Barbosa 2018]
- 77 °C (20 min, pH 4.5, thermal denaturation starts with 10% sorbitol); Cyberlindnera jadinii [Gangadhara 2008]
- 77 °C (20 min, pH 9.0, thermal denaturation starts with 40% xylitol); Cyberlindnera jadinii [Gangadhara 2008]
- 79 °C (20 min, pH 4.5, thermal denaturation starts with 10% glycerol or xylitol, or 20% sorbitol); Cyberlindnera jadinii [Gangadhara 2008]
- 80 °C (20 min, pH 4.5, 70% residual activity retained with 40% glycerol); Cyberlindnera jadinii [Gangadhara 2008]
- 80 °C (20 min, pH 4.5, 80% residual activity with 40% xylitol); Cyberlindnera jadinii [Gangadhara 2008]
- 80 °C (20 min, pH 4.5, maximum of 45% residual activity above 20% to 40% sorbitol); Cyberlindnera jadinii [Gangadhara 2008]
- 80 °C (5 h, retains at least 85% of its initial activity); Thermotoga maritima [Liebl 1998]
- 80 °C (90 min, about 25% loss of activity of S-form, F-form is stable); Cyberlindnera jadinii [Belcarz 2002b]
- 80 °C (inactivation of free enzyme); Saccharomyces cerevisiae [Sanjay 2005]
- 80-85 °C (retains at least 50% of initial activity for 6 h); Thermotoga neapolitana [Dipasquale 2009]
- 81 °C (20 min, pH 4.5, thermal denaturation starts with 30% sorbitol); Cyberlindnera jadinii [Gangadhara 2008]
- 82 °C (20 min, pH 4.5, thermal denaturation starts with 20% glycerol or xylitol, or 40% sorbitol); Cyberlindnera jadinii [Gangadhara 2008]
- 84 °C (20 min, pH 4.5, thermal denaturation starts with 30% and 40% xylitol or 40% glycerol); Cyberlindnera jadinii [Gangadhara 2008]
- 85 °C (20 min, pH 4.5, thermal denaturation starts with 30% glycerol); Cyberlindnera jadinii [Gangadhara 2008]
- 85 °C (5 h, 15% loss of activity); Thermotoga maritima [Liebl 1998]
- 90 °C (5 h, substantial loss of activity); Thermotoga maritima [Liebl 1998]
- 90 °C (90 min, about 45% loss of activity of S-form, F-form is stable); Cyberlindnera jadinii [Belcarz 2002b]
- 90 °C (inactivation of immobilized enzyme); Saccharomyces cerevisiae [Sanjay 2005]

References:
[Duan 1993] Duan, K.J.; Sheu, D.C.; Chen, J.S. Purification and characterization of beta-fructofuranosidase from Aspergillus japonicus TIT-KJ1 (1993), Biosci. Biotechnol. Biochem., 57, 1811-1815.
[Ishimoto 1997] Ishimoto, M.; Nakamura, A. Purification and properties of beta-fructofuranosidase from Clostridium perfringens (1997), Biosci. Biotechnol. Biochem., 61, 599-603.
[Goldstein 1975] Goldstein, A.; Lampen, J.O. beta-D-Fructofuranoside fructohydrolase from yeast (1975), Methods Enzymol., 42C, 504-511.
[Hirayama 1989] Hirayama, M.; Sumi, N.; Hidaka, H. Purification and properties of a fructooligosacharide-producing beta-fructofuranosidase from Aspergillus niger ATCC 20611 (1989), Agric. Biol. Chem., 53, 667-673.
[Gascon 1968b] Gascon, S.; Neumann, N.P.; Lampen, J.O. Comparative study of the properties of the purified internal and external invertases from yeast (1968), J. Biol. Chem., 243, 1573-1577.
[Nakagawa 1971] Nakagawa, H.; Kawasaki, Y.; Ogura, N.; Takehana, H. Purification and some properties of two types of beta-fructofuranosidase from tomato fruit (1971), Agric. Biol. Chem., 36, 18-26.
[Arruda 1999] Arruda, L.M.O.; Vitolo, M. Characterization of invertase entrapped into calcium alginate beads (1999), Appl. Biochem. Biotechnol., 81, 23-33.
[Mansfeld 1986] Mansfeld, J.; Schellenberger, A. Untersuchungen zur Thermostabilität immobilisierter Invertase (1986), Acta Biotechnol., 6, 89-99.
[Krishnan 1985] Krishnan, H.B.; Blanchette, J.T.; Okita, T.W. Wheat invertases. Characterization of cell wall-bound and soluble forms (1985), Plant Physiol., 78, 241-245.
[Singh 1984] Singh, M.B.; Knox, R.B. Invertases of lilium pollen. Characterization and activity during in vitro germination (1984), Plant Physiol., 74, 510-515.
[Ferreira 1991] Ferreira, M.S.S.; de Andrade, A.V.M.; Kennedy, J.F. Properties of a thermostable nonspecific fructofuranosidase produced by Cladosporium cladosporioides cells for hydrolysis of Jerusalem artichoke extract (1991), Appl. Biochem. Biotechnol., 31, 1-9.
[Nishizawa 1980] Nishizawa, M.; Maruyama, Y.; Nakamura, M. Purification and characterization of invertase isoenzymes from Fusarium oxysporum (1980), Agric. Biol. Chem., 44, 489-498.
[Sato 1976] Sato, M.; Kaji, A. An acid- and heat-stable beta-fructofuranosidase from Corticium rolfsii (1976), Agric. Biol. Chem., 40, 2107-2108.
[Nakagawa 1975] Nakagawa, H.; Arao, T.; Matsuzawa, T.; Ito, S.; Ogura, N.; Takehana, H. Comparison of the properties of tomato beta-fructofuranosidase embedded within a polyacrylamide gel and adsorbed on CM-cellulose (1975), Agric. Biol. Chem., 39, 1-5.
[Dixon 1974] Dixon, M.M.; Fogarty, W.M. Production and some properties of an extracellular invertase from Neurospora sitophila (1974), Biochem. Soc. Trans., 2, 1339-1341.
[Iizuka 1974] Iizuka, M.; Tsuji, Y.; Yamamoto, T. Some physocochemical properties of invertase of Candida utilis (1974), Agric. Biol. Chem., 38, 213-215.
[Workman 1983] Workman, W.E.; Day, D.F. Purification and properties of the beta-fructofuranosidase from Kluyveromyces fragilis (1983), FEBS Lett., 160, 16-20.
[Faye 1981] Faye, L.; Berjonneau, C.; Rollin, P. Studies on beta-fructosidase from radish seedlings. I. Purification and partial characterization (1981), Plant Sci. Lett., 22, 77-87.
[Pressey 1980] Pressey, R.; Avants, J.K. Invertases in oat seedlings (1980), Plant Physiol., 65, 135-140.
[Iizuka 1979] Iizuka, M.; Yamamoto, T. Chemical physicochemical properties of invertase of Candida utilis (1979), Agric. Biol. Chem., 43, 217-222.
[Quiroga 1995] Quiroga, E.N.; Vattuone, M.A.; Sampietro, A.R. Purification and characterization of the invertase from Pycnoporus sanguineus (1995), Biochim. Biophys. Acta, 1251, 75-80.
[Cuezzo de Gines 2000] Cuezzo de Gines, S.; Maldonado, M.C.; Font de Valdez, G. Purification and characterization of invertase from Lactobacillus reuteri CRL 1100 (2000), Curr. Microbiol., 40, 181-184.
[Liebl 1998] Liebl, W.; Brem, D.; Gotschlich, A. Analysis of the gene for beta-fructosidase (invertase, inulinase) of the hyperthermophilic bacterium Thermotoga maritima, and characterization of the enzyme expressed in Escherichia coli (1998), Appl. Microbiol. Biotechnol., 50, 55-64.
[Chavez 1997] Chavez, F.P.; Rodriguez, L.; Diaz, J.; Delgado, J.M.; Cremata, J.A. Purification and characterization of an invertase from Candida utilis: comparison with natural and recombinant yeast invertases (1997), J. Biotechnol., 53, 67-74.
[Lee 1996] Lee, H.S.; Sturm, A. Purification and characterization of neutral and alkaline invertase from carrot (1996), Plant Physiol., 112, 1513-1522.
[Madamwar 1988] Madamwar, D.B.; Bhatt, J.P.; Ray, R.M. Activation and stabilization of invertase entrapped into reversed micelles of sodium lauryl sulfate and sodium tauroglycocholate in organic solvents (1988), Enzyme Microb. Technol., 10, 302-305.
[Hayashi 1992] Hayashi, S.; Shimokawa, Y.; Tubouchi, M.; Takasaki, Y.; Imada, K. Properties of the deglycosylated beta-fructofuranosidase P-2 from Aureobasidium sp. ATCC 20524 (1992), J. Ind. Microbiol., 10, 191-194.
[Miller 1994] Miller, W.B.; Ranwala, A.P. Characterization and localization of three soluble invertase forms from Lilium longiflorum flower buds (1994), Physiol. Plant., 92, 247-253.
[Batta 1991] Batta, S.K.; Singh, J.; Sharma, K.P.; Singh, R. Kinetic properties and inhibition of soluble acid invertase from sugarcane juice (1991), Plant Physiol. Biochem., 29, 415-419.
[Combes 1984] Combes, D.; Monsan, P. Enzyme activity and stability: comparison of invertase behavior in water or D2O as solvent (1984), Eur. Congr. Biotechnol., 1, 233-237.
[De Aguiar Oliveira 1995] De Aguiar Oliveira, I.M.; Park, Y.K. Screening of beta-fructofuranosidase producing microorganisms for production of fructooligosaccharides and studies of some enzyme properties (1995), Rev. Microbiol., 26, 125-129.
[Zarate 1996] Zarate, V.; Belda, F. Characterization of the heterologous invertase produced by Schizosaccharomyces cerevisiae (1996), J. Appl. Bacteriol., 80, 45-52.
[Asthir 1997] Asthir, B.; Singh, R. Purification and characterization of neutral invertase from chickpea nodules (1997), Indian J. Biochem. Biophys., 24, 529-534.
[Acosta 2000] Acosta, N.; Beldarrain, A.; Rodriguez, L.; Alonso, Y. Characterization of recombinant invertase expressed in methylotrophic yeasts (2000), Biotechnol. Appl. Biochem., 32, 179-187.
[Ait-Abdelkader 2000] Ait-Abdelkader, N.; De Caro, A.; Guzzo, J.; Michel, G.P.F.; Baratti, J.C. The intracellular sucrase (SacA) of Zymomonas mobilis is not involved in sucrose assimilation (2000), Biotechnol. Lett., 22, 461-467.
[Belcarz 2002b] Belcarz, A.; Ginalska, G.; Lobarzewski, J. Immobilized, thermostable S- and F-forms of the extracellular invertase from Candida utilis can hydrolyse sucrose up to 100°C (2002), Biotechnol. Lett., 24, 1993-1998.
[Ghosh 2001] Ghosh, K.; Dhar, A.; Samanta, T.B. Purification and characterization of an invertase produced by Aspergillus ochraceus TS (2001), Indian J. Biochem. Biophys., 38, 180-185.
[Huang 2003] Huang, W.C.; Wang, A.Y.; Wang, L.T.; Sung, H.Y. Expression and characterization of sweet potato invertase in Pichia pastoris (2003), J. Agric. Food Chem., 51, 1494-1499.
[Warchol 2002] Warchol, M.; Perrin, S.; Grill, J.P.; Schneider, F. Characterization of a purified beta-fructofuranosidase from Bifidobacterium infantis ATCC 15697 (2002), Lett. Appl. Microbiol., 35, 462-467.
[Rubio 2002] Rubio, M.C.; Runco, R.; Navarro, A.R. Invertase from a strain of Rhodotorula glutinis (2002), Phytochemistry, 61, 605-609.
[Win 2004] Win, T.T.; Isono, N.; Kusnadi, Y.; Watanabe, K.; Obae, K.; Ito, H.; Matsui, H. Enzymatic synthesis of two novel non-reducing oligosaccharides using transfructosylation activity with beta-fructofuranosidase from Arthrobacter globiformis (2004), Biotechnol. Lett., 26, 499-503.
[Abdou 2004] Abdou, H.M. Purification and properties of invertase from Portulaca oleracea plant (2004), Egypt. J. Biotechnol., 16, 317-330.
[Sanjay 2005] Sanjay, G.; Sugunan, S. Enhanced pH and thermal stabilities of invertase immobilized on montmorillonite K-10 (2005), Food Chem., 94, 573-579.
[Liu 2006] Liu, C.; Huang, L.; Chang, C.; Sung, H. Purification and characterization of soluble invertases from suspension-cultured bamboo (Bambusa edulis) cells (2006), Food Chem., 96, 621-631.
[Hsieh 2006] Hsieh, C.W.; Liu, L.K.; Yeh, S.H.; Chen, C.F.; Lin, H.I.; Sung, H.Y.; Wang, A.Y. Molecular cloning and functional identification of invertase isozymes from green bamboo Bambusa oldhamii (2006), J. Agric. Food Chem., 54, 3101-3107.
[Sungur 2006] Sungur, S.; Al-Taweel, R. Invertase activity of Saccharomyces cerevisiae cells immobilized in gelatin hydrogels: kinetics, thermostability, and reusability (2006), J. Macromol. Sci., 43, 187-195.
[Nguyen 2005] Nguyen, Q.D.; Rezessy-Szabo, J.M.; Bhat, M.K.; Hoschke, A. Purification and some properties of beta-fructofuranosidase from Aspergillus niger IMI 303386 (2005), Process Biochem., 40, 2461-2466.
[Guimaraes 2007] Guimaraes, L.H.; Terenzi, H.F.; Polizeli, M.d.; Jorge, J.A. Production and characterization of a thermostable extracellular beta-D-fructofuranosidase produced by Aspergillus ochraceus with agroindustrial residues as carbon sources (2007), Enzyme Microb. Technol., 42, 52-57.
[Goosen 2007] Goosen, C.; Yuan, X.L.; van Munster, J.M.; Ram, A.F.; van der Maarel, M.J.; Dijkhuizen, L. Molecular and biochemical characterization of a novel intracellular invertase from Aspergillus niger with transfructosylating activity (2007), Eukaryot. Cell, 6, 674-681.
[Bhatti 2006] Bhatti, H.N.; Asgher, M.; Abbas, A.; Nawaz, R.; Sheikh, M.A. Studies on kinetics and thermostability of a novel acid invertase from Fusarium solani (2006), J. Agric. Food Chem., 54, 4617-4623.
[Yoshikawa 2007] Yoshikawa, J.; Amachi, S.; Shinoyama, H.; Fujii, T. Purification and some properties of beta-fructofuranosidase I formed by Aureobasidium pullulans DSM 2404 (2007), J. Biosci. Bioeng., 103, 491-493.
[Wang 2006] Wang, L.; Zhou, H. ISOLATION AND IDENTIFICATION OF A NOVEL ASPERGILLUS JAPONICUS JN19 PRODUCING ?-FRUCTOFURANOSIDASE AND CHARACTERIZATION OF THE ENZYME (2006), J. Food Biochem., 30, 641-658.
[Voegele 2006] Voegele, R.T.; Wirsel, S.; Moell, U.; Lechner, M.; Mendgen, K. Cloning and characterization of a novel invertase from the obligate biotroph Uromyces fabae and analysis of expression patterns of host and pathogen invertases in the course of infection (2006), Mol. Plant Microbe Interact., 19, 625-634.
[Linde 2009] Linde, D.; Macias, I.; Fernandez-Arrojo, L.; Plou, F.J.; Jimenez, A.; Fernandez-Lobato, M. Molecular and biochemical characterization of a beta-fructofuranosidase from Xanthophyllomyces dendrorhous (2009), Appl. Environ. Microbiol., 75, 1065-1073.
[Chaouachi 2008] Chaouachi, M.; El Malki, R.; Berard, A.; Romaniuk, M.; Laval, V.; Brunel, D.; Bertheau, Y. Development of a real-time PCR method for the differential detection and quantification of four solanaceae in GMO analysis: potato (Solanum tuberosum), tomato (Solanum lycopersicum), eggplant (Solanum melongena), and pepper (Capsicum annuum) (2008), J. Agric. Food Chem., 56, 1818-1828.
[Vallejo-Becerra 2008] Vallejo-Becerra, V.; Vasquez-Bahena, J.M.; Santiago-Hernandez, J.A.; Hidalgo-Lara, M.E. Immobilization of the recombinant invertase INVB from Zymomonas mobilis on Nylon-6 (2008), J. Ind. Microbiol. Biotechnol., 35, 1289-1295.
[Hussain 2009] Hussain, A.; Rashid, M.H.; Perveen, R.; Ashraf, M. Purification, kinetic and thermodynamic characterization of soluble acid invertase from sugarcane (Saccharum officinarum L.) (2009), Plant Physiol. Biochem., 47, 188-194.
[Gangadhara 2008] Gangadhara, A.R.; Ramesh Kumar, P.; Prakash, V. Influence of polyols on the stability and kinetic parameters of invertase from Candida utilis: correlation with the conformational stability and activity (2008), Protein J., 27, 440-449.
[Tananchai 2010] Tananchai, P.; Chisti, Y. Stabilization of invertase by molecular engineering (2010), Biotechnol. Prog., 26, 111-117.
[Omori 2010] Omori, T.; Ueno, K.; Muramatsu, K.; Kikuchi, M.; Onodera, S.; Shiomi, N. Characterization of recombinant beta-fructofuranosidase from Bifidobacterium adolescentis G1 (2010), Chem. Cent. J., 4, 09.
[Dipasquale 2009] Dipasquale, L.; Gambacorta, A.; Siciliano, R.A.; Mazzeo, M.F.; Lama, L. Purification and biochemical characterization of a native invertase from the hydrogen-producing Thermotoga neapolitana (DSM 4359) (2009), Extremophiles, 13, 345-354.
[Andjelkovic 2010] Andjelkovic, U.; Picuric, S.; Vujcic, Z. Purification and characterisation of Saccharomyces cerevisiae external invertase isoforms (2010), Food Chem., 120, 799-804.
[Andjelkovic 2012] Andjelkovic, U.; Theisgen, S.; Scheidt, H.A.; Petkovic, M.; Huster, D.; Vujcic, Z. The thermal stability of the external invertase isoforms from Saccharomyces cerevisiae correlates with the surface charge density (2012), Biochimie, 94, 510-515.
[Martel 2010] Martel, C.M.; Warrilow, A.G.; Jackson, C.J.; Mullins, J.G.; Togawa, R.C.; Parker, J.E.; Morris, M.S.; Donnison, I.S.; Kelly, D.E.; Kelly, S.L. Expression, purification and use of the soluble domain of Lactobacillus paracasei beta-fructosidase to optimise production of bioethanol from grass fructans (2010), Biores. Technol., 101, 4395-4402.
[Raj 2011] Raj, L.; Chauhan, G.S.; Azmi, W.; Ahn, J.H.; Manuel, J. Kinetics study of invertase covalently linked to a new functional nanogel (2011), Biores. Technol., 102, 2177-2184.
[Kim 2011] Kim, D.; Lee, G.; Chang, M.; Park, J.; Chung, Y.; Lee, S.; Lee, T.K. Purification and biochemical characterization of insoluble acid invertase (INAC-INV) from pea seedlings (2011), J. Agric. Food Chem., 59, 11228-11233.
[Giraldo 2012] Giraldo, M.; da Silva, T.; Salvato, F.; Terenzi, H.; Jorge, J.; Guimaraes, L. Thermostable invertases from Paecylomyces variotii produced under submerged and solid-state fermentation using agroindustrial residues (2012), World J. Microbiol. Biotechnol., 28, 463.
[Arez 2014] Arez, B.F.; Alves, L.; Paixao, S.M. Production and characterization of a novel yeast extracellular invertase activity towards improved dibenzothiophene biodesulfurization (2014), Appl. Biochem. Biotechnol., 174, 2048-2057.
[Du 2013] Du, L.; Pang, H.; Wang, Z.; Lu, J.; Wei, Y.; Huang, R. Characterization of an invertase with pH tolerance and truncation of its N-terminal to shift optimum activity toward neutral pH (2013), PLoS ONE, 8, e62306.
[Giraldo 2014] Giraldo, M.A.; Goncalves, H.B.; Furriel, R.d.o.s..P.; Jorge, J.A.; Guimaraes, L.H. Characterization of the co-purified invertase and beta-glucosidase of a multifunctional extract from Aspergillus terreus (2014), World J. Microbiol. Biotechnol., 30, 1501-1510.
[Liu 2015] Liu, C.; Xu, Z.; Cai, S.; Zhang, L.; Xiong, Z. cDNA cloning, heterologous expression and characterization of a cell wall invertase from copper tolerant population of Elsholtzia haichowensis (2015), Biologia, 70, 1063-1069 .
[Perez de los Santos 2016] Perez de los Santos, A.I.; Cayetano-Cruz, M.; Gutierrez-Anton, M.; Santiago-Hernandez, A.; Plascencia-Espinosa, M.; Farres, A.; Hidalgo-Lara, M.E. Improvement of catalytical properties of two invertases highly tolerant to sucrose after expression in Pichia pastoris. Effect of glycosylation on enzyme properties (2016), Enzyme Microb. Technol., 83, 48-56 .
[Yuivar 2017] Yuivar, Y.; Barahona, S.; Alcaino, J.; Cifuentes, V.; Baeza, M. Biochemical and thermodynamical characterization of glucose oxidase, invertase, and alkaline phosphatase secreted by antarctic yeasts (2017), Front. Mol. Biosci., 4, 86 .
[Guo 2018] Guo, P.C.; Wang, Q.; Wang, Z.; Dong, Z.; He, H.; Zhao, P. Biochemical characterization and functional analysis of invertase Bmsuc1 from silkworm, Bombyx mori (2018), Int. J. Biol. Macromol., 107, 2334-2341 .
[Li 2017b] Li, R.; Li, J.; Liao, X.; Wang, Y. Purification and characterisation of soluble acid invertase from mango fruits (2017), Int. J. Food Sci. Technol., 52, 906-915 .
[Sun 2016] Sun, Z.; Du, Y.; Yang, F.; Wang, X.; Wang, Y.; Li, H.; Li, R.; Tang, W.; Li, X. Identification of an active-site residue in invertase SUC2 by mass spectrometry-based proteomics and site-directed mutagenesis (2016), Int. J. Mass Spectrom., 409, 9-15 .
[de Almeida 2018a] de Almeida, M.; Guimaraes, V.; Falkoski, D.; de Camargo, B.; Fontes-Santana, G.; Maitan-Alfenas, G.; de Rezende, S. Purification and characterization of an invertase and a transfructosylase from Aspergillus terreus (2018), J. Food Biochem., 42, e12551.
[Chand Bhalla 2017] Chand Bhalla, T.; Bansul, B.; Thakur, N.; Savitr, S.; Thakur, N. Invertase of Saccharomyces cerevisiae SAA-612 production, characterization and application in synthesis of fructo-oligosaccharides (2017), LWT-Food Sci. Technol., 77, 178-185 .
[Barbosa 2018] Barbosa, P.M.G.; de Morais, T.P.; de Andrade Silva, C.A.; da Silva Santos, F.R.; Garcia, N.F.L.; Fonseca, G.G.; Leite, R.S.R.; da Paz, M.F. Biochemical characterization and evaluation of invertases produced from Saccharomyces cerevisiae CAT-1 and Rhodotorula mucilaginosa for the production of fructooligosaccharides (2018), Prep. Biochem. Biotechnol., 48, 506-513 .
[de Almeida 2018b] de Almeida, M.; Guimaraes, V.; Falkoski, D.; de Camargo, B.; Fontes-Santana, G.; Maitan-Alfenas, G.; de Rezende, S. Purification and characterization of an invertase and a transfructosylase from Aspergillus terreus (2018), J. Food Biochem., 42, e12551 .